# endothelial cell adhesion molecule
KEGG ortholog K06787
Symbol: ESAM

## Pathways
  Cell adhesion molecules (map04514)
  IgSF CAM signaling (map04517)
  Leukocyte transendothelial migration (map04670)

## Diseases
  Neurodevelopmental disorder with intracranial hemorrhage, seizures, and spasticity (H02988)

## Functional classification
  KEGG Orthology (KO) > Brite Hierarchies > Protein families: signaling and cellular processes > Cell adhesion molecules
  Cell adhesion molecules > Immunoglobulin superfamily > CTX family

## Genes in model organisms
  Homo sapiens (human): ESAM
  Mus musculus (house mouse): Esam
  Rattus norvegicus (rat): Esam
  Danio rerio (zebrafish): esamb, esama

## References
  Hirata Ki et al. Cloning of an immunoglobulin family adhesion molecule selectively expressed by endothelial cells. J Biol Chem 276:16223-31 (2001) doi:10.1074/jbc.M100630200
